Organism: Bordetella petrii (strain ATCC BAA-461 / DSM 12804 / CCUG 43448 / CIP 107267 / Se-1111R)

Sub-pathway: acetoacetate and fumarate from L-phenylalanine
Step 4 of 6: Homogentisate 1,2-dioxygenase, gene hmgA (Bpet4016), UniProt A9I714, EC 1.13.11.5
  homogentisate + O2 = 4-maleylacetoacetate + H(+) [RHEA:15449]
  Cofactors: Fe cation
  Evidence for the pathway: by sequence model

Pathway: L-phenylalanine degradation (amino-acid degradation) in Bordetella petrii (strain ATCC BAA-461 / DSM 12804 / CCUG 43448 / CIP 107267 / Se-1111R).
